# 2,5-Dichloro-p-benzoquinone + NADH + H+ <=> 2,5-Dichlorohydroquinone + NAD+
KEGG reaction R11092

Equation:
2,5-Dichloro-p-benzoquinone + NADH + H+ <=> 2,5-Dichlorohydroquinone + NAD+

Compounds:
  NAD+ (C00003, C21H28N7O14P2)
  NADH (C00004, C21H29N7O14P2)
  H+ (C00080, H)
  2,5-Dichlorohydroquinone (C06600, C6H4Cl2O2)
  2,5-Dichloro-p-benzoquinone (C21104, C6H2Cl2O2)

Substrate-product pairs:
  NAD+ / NADH (RC00001)
  2,5-Dichlorohydroquinone / 2,5-Dichloro-p-benzoquinone (RC03021)

Pathways:
  Chlorocyclohexane and chlorobenzene degradation (map00361)
  Metabolic pathways (map01100)
  Microbial metabolism in diverse environments (map01120)
